Organism: Babesia bovis T2Bo
Source: Library of Apicomplexan Metabolic Pathways (LAMP)

Enzymes:
- 6-phosphogluconate dehydrogenase; EC Number: 1.1.1.44; Gene id: BBOV_IV004060
- Bifunctional glucose-6P dehydrogenase/6-phosphoglucolactonase; EC Number: 1.1.1.49; 3.1.1.31; Gene id: BBOV_IV001600
- Ribosephosphate pyrophosphokinase; EC Number: 2.7.6.1; Gene id: BBOV_IV008060
- ADP-ribose diphosphatase; EC Number: 3.6.1.13; Gene id: Missing in annotation
- Ribosephosphate isomerase; EC Number: 5.3.1.6; Gene id: BBOV_III002460

The pathway described above is: Pentose phosphate cycle

Pentose phosphate cycle, also called as phosphogluconate pathway and hexose monophosphate shunt is important for three functions.
- To recycle the reducing equivalents such as NADPH for other reductive metabolic pathways (e.g. fatty acid biosynthesis, isoprenoids biosynthesis, nitrogen metabolism, shikimate biosynthesis etc).
- To produce ribose-5-phosphate for synthesis of PRPP, an essential substrate in pyrimidine biosynthesis.
- To synthesise erythrose 4-phosphate an essential substrate in shikimate biosynthesis. The end product of this pathway, chorismate is important for folate biosynthesis. It is also important for the biosynthesis of aromatic amino acids, a capability which is absent in all apicomplexans.
The pathway can be divided into two phases, oxidative phase and non-oxidative phase. The first three enzymes of the pathway form the oxidative phase, where NADPH is generated and ribulose-5-phosphate is produced. All the downstream enzymes form part of second non-oxidative phase, where ribose-5-phpshate and ultimately PRPP and erythrose 4-phosphate are generated. Complete pentose phosphate cycle is present in both Plasmodium falciparum and Toxoplasma gondii.
This pathway is required for the recycling of reducing equivalents in Theileria and Babesia and therefore the oxidative phase of this pathway is present. Theileria and Babesia synthesise pyrimidine de novo and therefore this pathway is required for the generation of PRPP. The shikimate biosynthetic pathway present in P. falciparum and T. gondii is absent in Theileria and Babesia and therefore the non-oxidative phase involved in the generation of erythrose 4-phosphate is absent.

Sources and fates of metabolites:
- substrate D-Glucose-6P, from Glycolysis
- product PRPP, used in Pyrimidine metabolism
